Relations of Homo sapiens KIAA0319L in Comparative Toxicogenomics Database, through Pathway Commons
This database curates links between chemicals and genes. Its gene-to-gene pairs are inferred by rule, often only because both genes are linked to the same chemical, so the cited papers may not show a direct effect.

KIAA0319L has its expression controlled by INS [PMID 28628672].
KIAA0319L has its state changed by CXCL8 [PMID 25435355, 28238931]; HSPA1A [PMID 25435355, 31730894].
KIAA0319L is affected by 3-isobutyl-1-methyl-7H-xanthine [PMID 28628672]; 4,4'-sulfonyldiphenol [PMID 28628672]; Arsenic Trioxide [PMID 27829220]; FR900359 [PMID 37730182]; all-trans-retinoic acid [PMID 33167477]; aristolochic acid A [PMID 33212167]; benzo[a]pyrene [PMID 25435355, 27901495]; bisphenol A [PMID 31601247]; caffeine [PMID 35688186]; copper(II) sulfate [PMID 19549813]; coumarin [PMID 35688186]; cyclosporin A [PMID 25562108]; dexamethasone [PMID 28628672]; doxorubicin [PMID 29803840]; fulvestrant [PMID 31601247]; indometacin [PMID 28628672]; ozone [PMID 35430440]; perfluorooctanoic acid [PMID 26879310]; silicon dioxide [PMID 25895662]; valproic acid [PMID 23179753, 25979313, 27188386].